MNXR185071: reaction in the MetaNetX namespace

Reaction: di-trans,octa-cis-undecaprenyl diphosphate + di-trans,octa-cis-undecaprenyl phosphate + a peptidoglycan-major wall teichoic acid complex (B. subtilis 168) = di-trans,octa-cis-undecaprenyl diphospho-[N-acetyl-alpha-D-glucosaminyl-(1->4)]-N-acetyl-alpha-D-muramoyl-L-alanyl-D-glutamyl-meso-2,6-diaminopimeloyl-D-alanyl-D-alanine + D-Alanyl-alanyl-poly(glycerolphosphate) + H2O
Not balanced or not checked.

The same reaction in each source database:
- ModelSEED rxn43297: H2O + D-Alanyl-alanyl-poly(glycerolphosphate) + GlcNAc-(1->4)-MurNAc-pentapeptide-diphosphoundecaprenol = H+ + Bactoprenyl diphosphate + di-trans,poly-cis-Undecaprenyl phosphate + Gro-P-Teichoic-peptidoglycan
